Reaction: UDPglucuronate + Diclofenac <-> UDP + Diclofenac beta-D-glucuronoside (SABIO-RK)

Homo sapiens: glucuronosyltransferase (EC 2.4.1.17). Source: Characterization of rat and human UDP-glucuronosyltransferases responsible for the in vitro glucuronidation of diclofenac (PMID 11294973).
  Diclofenac + UDPglucuronate => Diclofenac beta-D-glucuronoside + UDP; tissue liver; rate law Michaelis-Menten; pH 6.4, 37 °C; concentration(unknown compound) 0.1 mg/ml, Km(Diclofenac) 1.99e-05 ± 2.8e-06 M, concentration(UDPglucuronate) 0.002 M, Vmax 7.183e-08 ± 2.167e-10 mol s^-1 g^-1, concentration(Diclofenac) 0 to 0.0001 M
Homo sapiens: glucuronosyltransferase (EC 2.4.1.17), UGT1A9 (O60656). Source: Characterization of rat and human UDP-glucuronosyltransferases responsible for the in vitro glucuronidation of diclofenac (PMID 11294973).
  Diclofenac + UDPglucuronate => Diclofenac beta-D-glucuronoside + UDP; tissue liver; rate law Michaelis-Menten; recombinant; pH 6.4, 37 °C; concentration(Diclofenac) 0 to 0.0001 M, concentration(UDPglucuronate) 0.002 M, Vmax 2.767e-09 ± 3.167e-10 mol s^-1 g^-1, Km(Diclofenac) 1.63e-05 ± 5.7e-06 M, concentration(unknown compound) 0.2 mg/ml
Homo sapiens: glucuronosyltransferase (EC 2.4.1.17), UGT2B7 (P16662). Source: Characterization of rat and human UDP-glucuronosyltransferases responsible for the in vitro glucuronidation of diclofenac (PMID 11294973).
  Diclofenac + UDPglucuronate => Diclofenac beta-D-glucuronoside + UDP; tissue liver; rate law Michaelis-Menten; recombinant; pH 6.4, 37 °C; Km(Diclofenac) 1.3e-05 ± 2.8e-06 M, Vmax 4.667e-08 ± 2e-10 mol s^-1 g^-1, concentration(unknown compound) 0.2 mg/ml, concentration(UDPglucuronate) 0.002 M, concentration(Diclofenac) 0 to 0.0001 M
Rattus norvegicus: glucuronosyltransferase (EC 2.4.1.17). Source: Characterization of rat and human UDP-glucuronosyltransferases responsible for the in vitro glucuronidation of diclofenac (PMID 11294973).
  Diclofenac + UDPglucuronate => Diclofenac beta-D-glucuronoside + UDP; tissue liver; rate law Michaelis-Menten; pH 6.4, 37 °C; concentration(unknown compound) 0.1 mg/ml, Vmax 1.45e-08 ± 5e-11 mol s^-1 g^-1, Km(Diclofenac) 1.26e-05 ± 1.2e-06 M, concentration(Diclofenac) 0 to 0.0001 M, concentration(UDPglucuronate) 0.002 M
Rattus norvegicus: glucuronosyltransferase (EC 2.4.1.17), Ugt2b1 (P09875). Source: Characterization of rat and human UDP-glucuronosyltransferases responsible for the in vitro glucuronidation of diclofenac (PMID 11294973).
  Diclofenac + UDPglucuronate => Diclofenac beta-D-glucuronoside + UDP; tissue liver; rate law Michaelis-Menten; recombinant; pH 6.4, 37 °C; concentration(Diclofenac) 0 to 0.0001 M, concentration(unknown compound) 0.2 mg/ml, Km(Diclofenac) 7e-06 ± 1.9e-06 M, concentration(UDPglucuronate) 0.002 M, Vmax 5.667e-09 ± 1.667e-10 mol s^-1 g^-1